MNXR154887: BIOMASS PROTEIN 1

Reaction: 1gPROTEIN2 + 0.0209808370736605 a tRNACys + 0.423632460532057 a tRNAAla + 0.489884461815628 a tRNAGly + 0.197581628673794 tRNAAsn + 0.149974972042654 a tRNAPro + 0.0762944062187949 a tRNATyr + 0.0918089359638714 a tRNAArg + 0.218521086057564 tRNAasp + 0.114289649962229 a tRNAPhe + 0.0153399263561257 a tRNATrp + 0.0602470691980932 a tRNAHis + 0.265788828846867 a tRNAIle + 0.296137663627832 a tRNALeu + 0.233693369812558 a tRNALys + 0.0760398364143866 elongator tRNAMet + 0.217278545237938 a tRNAThr + 0.286922001834538 a tRNAVal + 0.362953770782288 a tRNAglu + 0.255601998781001 a tRNAser = BIOMASS + 0.0209808370736605 L-Cysteinyl-tRNA(Cys) + 0.218521086057564 L-Aspartyl-tRNA(Asp) + 0.236004222544405 L-Glutamyl-tRNA(Glu) + 0.149974972042654 L-Prolyl-tRNA(Pro) + 0.296137663627832 L-Leucyl-tRNA(Leu) + 0.197581628673794 L-Asparaginyl-tRNA(Asn) + 0.489884461815628 Glycyl-tRNA(Gly) + 0.114289649962229 L-Phenylalanyl-tRNA(Phe) + 0.0153399263561257 L-Tryptophanyl-tRNA(Trp) + 0.126949548237883 L-Glutaminyl-tRNA(Gln) + 0.423632460532057 L-Alanyl-tRNA(Ala) + 0.0762944062187949 L-Tyrosyl-tRNA(Tyr) + 0.0602470691980932 L-Histidyl-tRNA(His) + 0.265788828846867 L-Isoleucyl-tRNA(Ile) + 0.0918089359638714 L-Arginyl-tRNA(Arg) + 0.217278545237938 L-Threonyl-tRNA(Thr) + 0.233693369812558 L-Lysine-tRNA (Lys) + 0.286922001834538 L-Valyl-tRNA(Val) + 0.0760398364143866 L-Methionyl-tRNA (Met) + 0.255601998781001 L-Seryl-tRNA(Ser)
Not balanced or not checked.
Compounds:
- 1gPROTEIN2 (MNXM1091673; biggM:1gPROTEIN2)
- a tRNACys (MNXM162355; metacycM:CYS-tRNAs), C28H34N11O21P3*, charge -3, SMILES [*]OP(=O)([O-])OC[C@H]1O[C@@H](N2C=CC(N)=NC2=O)[C@H](O)[C@@H]1OP(=O)([O-])OC[C@H]1O[C@@H](N2C=CC(N)=NC2=O)[C@H](O)[C@@H]1OP(=O)([O-])OC[C@H]1O[C@@H](N2C=NC3=C(N)N=CN=C32)[C@H](O)[C@@H]1O
- a tRNAAla (MNXM89576; metacycM:ALA-tRNAs), C28H34N11O21P3*, charge -3, SMILES [*]OP(=O)([O-])OC[C@H]1O[C@@H](N2C=CC(N)=NC2=O)[C@H](O)[C@@H]1OP(=O)([O-])OC[C@H]1O[C@@H](N2C=CC(N)=NC2=O)[C@H](O)[C@@H]1OP(=O)([O-])OC[C@H]1O[C@@H](N2C=NC3=C(N)N=CN=C32)[C@H](O)[C@@H]1O
- a tRNAGly (MNXM90340; metacycM:GLY-tRNAs), C28H34N11O21P3*, charge -3, SMILES [*]OP(=O)([O-])OC[C@H]1O[C@@H](N2C=CC(N)=NC2=O)[C@H](O)[C@@H]1OP(=O)([O-])OC[C@H]1O[C@@H](N2C=CC(N)=NC2=O)[C@H](O)[C@@H]1OP(=O)([O-])OC[C@H]1O[C@@H](N2C=NC3=C(N)N=CN=C32)[C@H](O)[C@@H]1O
- tRNAAsn (MNXM90665; metacycM:ASN-tRNAs), C28H34N11O21P3*, charge -3, SMILES [*]OP(=O)([O-])OC[C@H]1O[C@@H](N2C=CC(N)=NC2=O)[C@H](O)[C@@H]1OP(=O)([O-])OC[C@H]1O[C@@H](N2C=CC(N)=NC2=O)[C@H](O)[C@@H]1OP(=O)([O-])OC[C@H]1O[C@@H](N2C=NC3=C(N)N=CN=C32)[C@H](O)[C@@H]1O
- a tRNAPro (MNXM90667; metacycM:PRO-tRNAs), C28H34N11O21P3*, charge -3, SMILES [*]OP(=O)([O-])OC[C@H]1O[C@@H](N2C=CC(N)=NC2=O)[C@H](O)[C@@H]1OP(=O)([O-])OC[C@H]1O[C@@H](N2C=CC(N)=NC2=O)[C@H](O)[C@@H]1OP(=O)([O-])OC[C@H]1O[C@@H](N2C=NC3=C(N)N=CN=C32)[C@H](O)[C@@H]1O
- a tRNATyr (MNXM90668; metacycM:TYR-tRNAs), C28H34N11O21P3*, charge -3, SMILES [*]OP(=O)([O-])OC[C@H]1O[C@@H](N2C=CC(N)=NC2=O)[C@H](O)[C@@H]1OP(=O)([O-])OC[C@H]1O[C@@H](N2C=CC(N)=NC2=O)[C@H](O)[C@@H]1OP(=O)([O-])OC[C@H]1O[C@@H](N2C=NC3=C(N)N=CN=C32)[C@H](O)[C@@H]1O
- a tRNAArg (MNXM90751; metacycM:ARG-tRNAs), C28H34N11O21P3*, charge -3, SMILES [*]OP(=O)([O-])OC[C@H]1O[C@@H](N2C=CC(N)=NC2=O)[C@H](O)[C@@H]1OP(=O)([O-])OC[C@H]1O[C@@H](N2C=CC(N)=NC2=O)[C@H](O)[C@@H]1OP(=O)([O-])OC[C@H]1O[C@@H](N2C=NC3=C(N)N=CN=C32)[C@H](O)[C@@H]1O
- tRNAasp (MNXM90752; metacycM:ASP-tRNAs), C28H34N11O21P3*, charge -3, SMILES [*]OP(=O)([O-])OC[C@H]1O[C@@H](N2C=CC(N)=NC2=O)[C@H](O)[C@@H]1OP(=O)([O-])OC[C@H]1O[C@@H](N2C=CC(N)=NC2=O)[C@H](O)[C@@H]1OP(=O)([O-])OC[C@H]1O[C@@H](N2C=NC3=C(N)N=CN=C32)[C@H](O)[C@@H]1O
- a tRNAPhe (MNXM90753; metacycM:PHE-tRNAs), C28H34N11O21P3*, charge -3, SMILES [*]OP(=O)([O-])OC[C@H]1O[C@@H](N2C=CC(N)=NC2=O)[C@H](O)[C@@H]1OP(=O)([O-])OC[C@H]1O[C@@H](N2C=CC(N)=NC2=O)[C@H](O)[C@@H]1OP(=O)([O-])OC[C@H]1O[C@@H](N2C=NC3=C(N)N=CN=C32)[C@H](O)[C@@H]1O
- a tRNATrp (MNXM90755; metacycM:TRP-tRNAs), C28H34N11O21P3*, charge -3, SMILES [*]OP(=O)([O-])OC[C@H]1O[C@@H](N2C=CC(N)=NC2=O)[C@H](O)[C@@H]1OP(=O)([O-])OC[C@H]1O[C@@H](N2C=CC(N)=NC2=O)[C@H](O)[C@@H]1OP(=O)([O-])OC[C@H]1O[C@@H](N2C=NC3=C(N)N=CN=C32)[C@H](O)[C@@H]1O
- a tRNAHis (MNXM90878; metacycM:HIS-tRNAs), C28H34N11O21P3*, charge -3, SMILES [*]OP(=O)([O-])OC[C@H]1O[C@@H](N2C=CC(N)=NC2=O)[C@H](O)[C@@H]1OP(=O)([O-])OC[C@H]1O[C@@H](N2C=CC(N)=NC2=O)[C@H](O)[C@@H]1OP(=O)([O-])OC[C@H]1O[C@@H](N2C=NC3=C(N)N=CN=C32)[C@H](O)[C@@H]1O
- a tRNAIle (MNXM90879; metacycM:ILE-tRNAs), C28H34N11O21P3*, charge -3, SMILES [*]OP(=O)([O-])OC[C@H]1O[C@@H](N2C=CC(N)=NC2=O)[C@H](O)[C@@H]1OP(=O)([O-])OC[C@H]1O[C@@H](N2C=CC(N)=NC2=O)[C@H](O)[C@@H]1OP(=O)([O-])OC[C@H]1O[C@@H](N2C=NC3=C(N)N=CN=C32)[C@H](O)[C@@H]1O
- a tRNALeu (MNXM90880; metacycM:LEU-tRNAs), C28H34N11O21P3*, charge -3, SMILES [*]OP(=O)([O-])OC[C@H]1O[C@@H](N2C=CC(N)=NC2=O)[C@H](O)[C@@H]1OP(=O)([O-])OC[C@H]1O[C@@H](N2C=CC(N)=NC2=O)[C@H](O)[C@@H]1OP(=O)([O-])OC[C@H]1O[C@@H](N2C=NC3=C(N)N=CN=C32)[C@H](O)[C@@H]1O
- a tRNALys (MNXM90881; metacycM:LYS-tRNAs), C28H34N11O21P3*, charge -3, SMILES [*]OP(=O)([O-])OC[C@H]1O[C@@H](N2C=CC(N)=NC2=O)[C@H](O)[C@@H]1OP(=O)([O-])OC[C@H]1O[C@@H](N2C=CC(N)=NC2=O)[C@H](O)[C@@H]1OP(=O)([O-])OC[C@H]1O[C@@H](N2C=NC3=C(N)N=CN=C32)[C@H](O)[C@@H]1O
- elongator tRNAMet (MNXM90882; metacycM:Elongation-tRNAMet), C28H34N11O21P3*, charge -3, SMILES [*]OP(=O)([O-])OC[C@H]1O[C@@H](N2C=CC(N)=NC2=O)[C@H](O)[C@@H]1OP(=O)([O-])OC[C@H]1O[C@@H](N2C=CC(N)=NC2=O)[C@H](O)[C@@H]1OP(=O)([O-])OC[C@H]1O[C@@H](N2C=NC3=C(N)N=CN=C32)[C@H](O)[C@@H]1O
- a tRNAThr (MNXM90883; metacycM:THR-tRNAs), C28H34N11O21P3*, charge -3, SMILES [*]OP(=O)([O-])OC[C@H]1O[C@@H](N2C=CC(N)=NC2=O)[C@H](O)[C@@H]1OP(=O)([O-])OC[C@H]1O[C@@H](N2C=CC(N)=NC2=O)[C@H](O)[C@@H]1OP(=O)([O-])OC[C@H]1O[C@@H](N2C=NC3=C(N)N=CN=C32)[C@H](O)[C@@H]1O
- a tRNAVal (MNXM90885; metacycM:VAL-tRNAs), C28H34N11O21P3*, charge -3, SMILES [*]OP(=O)([O-])OC[C@H]1O[C@@H](N2C=CC(N)=NC2=O)[C@H](O)[C@@H]1OP(=O)([O-])OC[C@H]1O[C@@H](N2C=CC(N)=NC2=O)[C@H](O)[C@@H]1OP(=O)([O-])OC[C@H]1O[C@@H](N2C=NC3=C(N)N=CN=C32)[C@H](O)[C@@H]1O
- a tRNAglu (MNXM90886; metacycM:GLT-tRNAs), C28H34N11O21P3*, charge -3, SMILES [*]OP(=O)([O-])OC[C@H]1O[C@@H](N2C=CC(N)=NC2=O)[C@H](O)[C@@H]1OP(=O)([O-])OC[C@H]1O[C@@H](N2C=CC(N)=NC2=O)[C@H](O)[C@@H]1OP(=O)([O-])OC[C@H]1O[C@@H](N2C=NC3=C(N)N=CN=C32)[C@H](O)[C@@H]1O
- a tRNAser (MNXM91028; metacycM:SER-tRNAs), C28H34N11O21P3*, charge -3, SMILES [*]OP(=O)([O-])OC[C@H]1O[C@@H](N2C=CC(N)=NC2=O)[C@H](O)[C@@H]1OP(=O)([O-])OC[C@H]1O[C@@H](N2C=CC(N)=NC2=O)[C@H](O)[C@@H]1OP(=O)([O-])OC[C@H]1O[C@@H](N2C=NC3=C(N)N=CN=C32)[C@H](O)[C@@H]1O
- BIOMASS (BIOMASS; mnx:BIOMASS)
- L-Cysteinyl-tRNA(Cys) (MNXM729658; biggM:cystrna), C13H17N6O4S*, charge 0, SMILES [*]CC1OC(N2C=NC3=C2N=CN=C3N)C(OC(=O)C(N)CS)C1O
- L-Aspartyl-tRNA(Asp) (MNXM730163; biggM:asptrna), C14H17N6O6*, charge 0, SMILES [*]CC1OC(N2C=NC3=C2N=CN=C3N)C(OC(=O)C([NH3+])CC(=O)[O-])C1O
- L-Glutamyl-tRNA(Glu) (MNXM731032; biggM:glutrna), C15H19N6O6*, charge 0, SMILES [*]CC1OC(N2C=NC3=C2N=CN=C3N)C(OC(=O)C([NH3+])CCC(=O)[O-])C1O
- L-Prolyl-tRNA(Pro) (MNXM732982; biggM:protrna), C15H20N6O4*, charge 1, SMILES [*]CC1OC(N2C=NC3=C2N=CN=C3N)C(OC(=O)C2CCC[NH2+]2)C1O
- L-Leucyl-tRNA(Leu) (MNXM739505; biggM:leutrna), C16H24N6O4*, charge 1, SMILES [*]CC1OC(N2C=NC3=C2N=CN=C3N)C(OC(=O)C([NH3+])CC(C)C)C1O
- L-Asparaginyl-tRNA(Asn) (MNXM741177; biggM:asntrna), C14H19N7O5*, charge 1, SMILES [*]CC1OC(N2C=NC3=C2N=CN=C3N)C(OC(=O)C([NH3+])CC(N)=O)C1O
- Glycyl-tRNA(Gly) (MNXM741182; biggM:glytrna), C12H15N6O4*, charge 0, SMILES [*]CC1OC(N2C=NC3=C2N=CN=C3N)C(OC(=O)CN)C1O
- L-Phenylalanyl-tRNA(Phe) (MNXM741195; biggM:phetrna), C19H21N6O4*, charge 0, SMILES [*]CC1OC(N2C=NC3=C2N=CN=C3N)C(OC(=O)C(N)CC2=CC=CC=C2)C1O
- L-Tryptophanyl-tRNA(Trp) (MNXM741200; biggM:trptrna), C21H22N7O4*, charge 0, SMILES [*]CC1OC(N2C=NC3=C2N=CN=C3N)C(OC(=O)C(N)CC2=CNC3=C2C=CC=C3)C1O
- L-Glutaminyl-tRNA(Gln) (MNXM741205; biggM:glntrna), C15H21N7O5*, charge 1, SMILES [*]CC1OC(N2C=NC3=C2N=CN=C3N)C(OC(=O)C([NH3+])CCC(N)=O)C1O
- L-Alanyl-tRNA(Ala) (MNXM741209; biggM:alatrna), C13H18N6O4*, charge 1, SMILES [*]CC1OC(N2C=NC3=C2N=CN=C3N)C(OC(=O)C(C)[NH3+])C1O
- L-Tyrosyl-tRNA(Tyr) (MNXM741214; biggM:tyrtrna), C19H21N6O5*, charge 0, SMILES [*]CC1OC(N2C=NC3=C2N=CN=C3N)C(OC(=O)C(N)CC2=CC=C(O)C=C2)C1O
- L-Histidyl-tRNA(His) (MNXM741219; biggM:histrna), C16H19N8O4*, charge 0, SMILES [*]CC1OC(N2C=NC3=C2N=CN=C3N)C(OC(=O)C(N)CC2=CN=CN2)C1O
- L-Isoleucyl-tRNA(Ile) (MNXM741224; biggM:iletrna), C16H24N6O4*, charge 1, SMILES [*]CC1OC(N2C=NC3=C2N=CN=C3N)C(OC(=O)C([NH3+])C(C)CC)C1O
- L-Arginyl-tRNA(Arg) (MNXM741229; biggM:argtrna), C16H26N9O4*, charge 2, SMILES [*]CC1OC(N2C=NC3=C2N=CN=C3N)C(OC(=O)C([NH3+])CCCNC(N)=[NH2+])C1O
- L-Threonyl-tRNA(Thr) (MNXM741234; biggM:thrtrna), C14H19N6O5*, charge 0, SMILES [*]CC1OC(N2C=NC3=C2N=CN=C3N)C(OC(=O)C(N)C(C)O)C1O
- L-Lysine-tRNA (Lys) (MNXM741241; biggM:lystrna), C16H26N7O4*, charge 2, SMILES [*]CC1OC(N2C=NC3=C2N=CN=C3N)C(OC(=O)C([NH3+])CCCC[NH3+])C1O
- L-Valyl-tRNA(Val) (MNXM741266; biggM:valtrna), C15H22N6O4*, charge 1, SMILES [*]CC1OC(N2C=NC3=C2N=CN=C3N)C(OC(=O)C([NH3+])C(C)C)C1O
- L-Methionyl-tRNA (Met) (MNXM741322; biggM:mettrna), C15H22N6O4S*, charge 1, SMILES [*]CC1OC(N2C=NC3=C2N=CN=C3N)C(OC(=O)C([NH3+])CCSC)C1O
- L-Seryl-tRNA(Ser) (MNXM741350; biggM:sertrna), C13H17N6O5*, charge 0, SMILES [*]CC1OC(N2C=NC3=C2N=CN=C3N)C(OC(=O)C(N)CO)C1O

The same reaction in each source database:
- BiGG BIOMASS_PROTEIN_1 (BIOMASS PROTEIN 1): 0.423632460532057 TRNA(Ala) + 0.0918089359638714 TRNA(Arg) + 0.197581628673794 TRNA Asn  C10H17O10PR2 + 0.218521086057564 TRNA(Asp) + 0.0209808370736605 TRNA(Cys) + 0.362953770782288 TRNA (Glu) + 0.489884461815628 TRNA(Gly) + 0.0602470691980932 TRNA(His) + 0.265788828846867 TRNA(Ile) + 0.296137663627832 TRNA(Leu) + 0.233693369812558 TRNA(Lys) + 0.0760398364143866 TRNA(Met) + 0.114289649962229 TRNA(Phe) + 0.149974972042654 TRNA(Pro) + 0.255601998781001 TRNA(Ser) + 0.217278545237938 TRNA(Thr) + 0.0153399263561257 TRNA(Trp) + 0.0762944062187949 TRNA(Tyr) + 0.286922001834538 TRNA(Val) + 1gPROTEIN2 = BIOMASS + 0.423632460532057 L-Alanyl-tRNA(Ala) + 0.0918089359638714 L-Arginyl-tRNA(Arg) + 0.197581628673794 L-Asparaginyl-tRNA(Asn) + 0.218521086057564 L-Aspartyl-tRNA(Asp) + 0.0209808370736605 L-Cysteinyl-tRNA(Cys) + 0.126949548237883 L-Glutaminyl-tRNA(Gln) + 0.236004222544405 L-Glutamyl-tRNA(Glu) + 0.489884461815628 Glycyl-tRNA(Gly) + 0.0602470691980932 L-Histidyl-tRNA(His) + 0.265788828846867 L-Isoleucyl-tRNA(Ile) + 0.296137663627832 L-Leucyl-tRNA(Leu) + 0.233693369812558 L-Lysine-tRNA (Lys) + 0.0760398364143866 L-Methionyl-tRNA (Met) + 0.114289649962229 L-Phenylalanyl-tRNA(Phe) + 0.149974972042654 L-Prolyl-tRNA(Pro) + 0.255601998781001 L-Seryl-tRNA(Ser) + 0.217278545237938 L-Threonyl-tRNA(Thr) + 0.0153399263561257 L-Tryptophanyl-tRNA(Trp) + 0.0762944062187949 L-Tyrosyl-tRNA(Tyr) + 0.286922001834538 L-Valyl-tRNA(Val)
